Pathway figure: Urea Cycle
Paper: Disturbance of the Glutamate-Glutamine Cycle, Secondary to Hepatic Damage, Compromises Memory Function. Ilhuicamina Daniel Limón, et al. Front Neurosci. 2021;15:578922. PMC7873464, FIGURE 1
Possible Homo sapiens genes, matched automatically to the figure's text: WDTC1, OTC

Caption: Urea Cycle. This pathway takes place in the periportal hepatocytes. Urea synthesis proceeds via a sequence of six enzymatic reactions, the first three located in the mitochondrion and the last three in the cytosol. The continuity of this process also requires transport proteins in the mitochondrial membrane, such as ORNT1, which enables ornithine (Orn) import, and citrulline, carbamoyl phosphate synthase; and OTC, ornithine transcarbamylase.
